Organism: Homo sapiens
Category: Metabolite Pathway / Drug Action

Description
Timolol is a beta blocker medication, making it part of the antihypertensive drug class. It relieves symptoms such as tachycardia, vascular headaches, hypertension, angina and tremors. Timolol, much like propranolol or oxprenolol, begins its journey by inhibiting the beta-1 adrenergic receptors in the heart. Entering the myocyte, this activates a G-protein signalling cascade, which activates cAMP -dependent protein kinase type 1-alpha regulatory subunit. From there, cAMP-dependent protein kinase catalytic subunit alpha activates outage-dependent L-type calcium channel subunit alpha 1C and 2 other transports which bring calcium into the myocyte from outside of the cell. cAMP-dependent protein kinase catalytic subunit alpha is activated through ryanodine receptor 2, which is also transporting calcium into the myocyte from the the sarcoplasmic reticulum. The calcium and calmodulin then activate myosin light chain kinase, which is located in the smooth vascular muscle. This, paired with the calcium activating a series of troponin enzymes that activate tropomyosin enzymes in the striated muscle, results in a muscle contraction. Then in the cell membrane we have PIP2(16:0/20:3(8Z,11Z,14Z)) catalyzing into DG(14:0/14:1(9Z)/0:0) and inositol 1,4,5-triphosphate with the help of the enzyme 1-phosphatidylinositol 4,5-biphosphate phosphodiesterase beta-1. This enzyme is activated through the G-protein signalling cascade, which stems from the type-1 angiotensin II receptor. Around the cell there are many transports happening through many different transporters, leading in and out of the cell Some of the transports into the cell include sodium and calcium, while transports are also working hard to constantly export potassium from the cell. Returning to the sarcoplasmic reticulum, cardiac phospholamban inhibits the transporter sarcoplasmic/endoplasmic reticulum calcium ATPase 2, which sees water and ATP catalyzed through it to become phosphorus and ADP, while transporting calcium into the sarcoplasmic reticulum.

Reactions and transport
1. Transport: 3 Sodium [Extracellular Space] + Calcium [Cytosol] => Calcium [Extracellular Space] + 3 Sodium [Cytosol]; transporter: Sodium/calcium exchanger 1 (SLC8A1)
2. Transport: Potassium [Cytosol] => Potassium [Extracellular Space]; transporter: Potassium channel subfamily K member 1 (KCNK1), ATP-sensitive inward rectifier potassium channel (IKATP) (KCNJ8, ABCC8, KCNJ11, ABCC9), Voltage-gated rapid delayed rectifying potassium channel (IKr) (KCNE2, KCNH2, ALG10B), Inward rectifier potassium channel (IK1) (KCNJ2, KCNJ4), Voltage-gated slow delayed rectifying potassium channel (IK5) (KCNQ1, KCNE1), Voltage-gated ultra rapid delayed rectifying potassium channel (DLG1, KCNA5), Voltage-gated rapidly activating transient outward delayed rectifying potassium channel (IKto) (KCNIP2, KCND3), Acetylcholine-activated potassium channel (IKACh) (KCNJ5, KCNJ3)
3. Transport: Sodium [Extracellular Space] + Potassium [Cytosol] => Sodium [Cytosol] + Potassium [Extracellular Space]; transporter: Potassium/sodium hyperpolarization-activated cyclic nucleotide-gated channel 4 (HCN4)
4. Transport: 3 Sodium [Cytosol] + 2 Potassium [Extracellular Space] => 3 Sodium [Extracellular Space] + 2 Potassium [Cytosol]; transporter: Sodium/potassium ATPase (ATP1B2, ATP1A1, ATP1B1, FXYD2, ATP1A4, ATP1A2, ATP1B3, ATP1A3)
5. Transport: Sodium [Extracellular Space] => Sodium [Cytosol]; transporter: Voltage-gated sodium channel (INa) (SCN5A, SNTB1, SNTB2, SNTA1)
6. Transport: Calcium [Extracellular Space] => Calcium [Cytosol]; transporter: Voltage-gated T-type calcium channel (ICaT) (CACNA1G, CACNA1H), Voltage-depenent L-type calcium channel (CACNA2D2, CACNB1, CACNA1C)
7. Transport: Calcium [Cytosol] => Calcium [sarcoplasmic reticulum]; transporter: Ryanodine receptor 2 (RYR2)
8. Adenosine triphosphate [Cardiomyocyte, Cytosol] + Water [Cardiomyocyte, Cytosol] + Calcium [Cardiomyocyte, Cytosol] => Adenosine diphosphate [Cardiomyocyte, Cytosol] + Phosphate [Cardiomyocyte, Cytosol] + Calcium [Cardiomyocyte, sarcoplasmic reticulum]; catalysed by Sarcoplasmic/endoplasmic reticulum calcium ATPase 2 (ATP2A2) in sarcoplasmic reticulum; EC 3.6.3.8
9. Troponin + Calcium => Calcium_Troponin; in Cytoplasm

Regulation
Inhibition (-): Timolol; Timolol Inhibition of Beta-1 adrenergic receptor; Beta-1 adrenergic receptor (ADRB1)
Activation (+): cAMP-dependent protein kinase catalytic subunit alpha (PRKACA) [Cytosol]; cAMP-dependent protein kinase type I-alpha regulatory subunit (PRKAR1A) [Cytosol]; G-protein signalling cascade; Beta-1 adrenergic receptor (ADRB1) [Cell Membrane]
Activation (+): cAMP-dependent protein kinase catalytic subunit alpha (PRKACA) [Cytosol]; cAMP-dependent protein kinase catalytic subunit alpha activates Voltage-depenent L-type calcium channel; Voltage-depenent L-type calcium channel (CACNA2D2, CACNA1C, CACNB1) [Cell Membrane]
Activation (+): cAMP-dependent protein kinase catalytic subunit alpha (PRKACA) [Cytosol]; cAMP-dependent protein kinase catalytic subunit alpha activates Ryanodine receptor 2; Ryanodine receptor 2 (RYR2) [sarcoplasmic reticulum]
Activation (+): Calcium [Cytosol]; Calcium activates Ryanodine receptor 2; Ryanodine receptor 2 (RYR2) [sarcoplasmic reticulum]
Activation (+): G-protein signalling cascade; Muscarinic acetylcholine receptor M2 (CHRM2) [Cell Membrane]; Acetylcholine-activated potassium channel (IKACh) (KCNJ5, KCNJ3)
Inhibition (-): Cardiac phospholamban inhibits Sarcoplasmic/endoplasmic reticulum calcium ATPase 2; Sarcoplasmic/endoplasmic reticulum calcium ATPase 2 (ATP2A2); Cardiac phospholamban (PLN) [sarcoplasmic reticulum]
[Calcium:Troponin] activates (+) Tropomyosin (TPM1, TPM2)

Linked pathways
Timolol Inhibition of Beta-1 adrenergic receptor; Muscle Contraction via Tropomyosin; G-protein signalling cascade; Cardiac phospholamban inhibits Sarcoplasmic/endoplasmic reticulum calcium ATPase 2; cAMP-dependent protein kinase catalytic subunit alpha activates Voltage-depenent L-type calcium channel; cAMP-dependent protein kinase catalytic subunit alpha activates Ryanodine receptor 2; Calcium activates Ryanodine receptor 2

Proteins
Sodium/potassium-transporting ATPase subunit alpha-3 (ATP1A3, P13637); Ryanodine receptor 2 (RYR2, Q92736); ATP-binding cassette sub-family C member 8 (ABCC8, Q09428); Sodium channel protein type 5 subunit alpha (SCN5A, Q14524); ATPase, (Na+)/K+ transporting, beta 4 polypeptide (B7ZKV8); Sodium/potassium-transporting ATPase subunit gamma (FXYD2, P54710); Beta-1-syntrophin (SNTB1, Q13884); Troponin; ATP-binding cassette sub-family C member 9 (ABCC9, O60706); Sodium/potassium-transporting ATPase subunit beta-3 (ATP1B3, P54709); Potassium voltage-gated channel subfamily A member 5 (KCNA5, P22460); Disks large homolog 1 (DLG1, Q12959); Sarcoplasmic/endoplasmic reticulum calcium ATPase 2 (ATP2A2, P16615); Sodium/calcium exchanger 1 (SLC8A1, P32418); Inward rectifier potassium channel 2 (KCNJ2, P63252); Muscarinic acetylcholine receptor M2 (CHRM2, P08172); cAMP-dependent protein kinase catalytic subunit alpha (PRKACA, P17612); Sodium/potassium-transporting ATPase subunit beta-1 (ATP1B1, P05026); Sodium/potassium-transporting ATPase subunit beta-2 (ATP1B2, P14415); Voltage-dependent L-type calcium channel subunit alpha-1C (CACNA1C, Q13936); Potassium voltage-gated channel subfamily H member 2 (KCNH2, Q12809); Beta-2-syntrophin (SNTB2, Q13425); Alpha-1-syntrophin (SNTA1, Q13424); Potassium voltage-gated channel subfamily KQT member 1 (KCNQ1, P51787); Sodium/potassium-transporting ATPase subunit alpha-4 (ATP1A4, Q13733); Cardiac phospholamban (PLN, P26678); Potassium/sodium hyperpolarization-activated cyclic nucleotide-gated channel 4 (HCN4, Q9Y3Q4); Sodium/potassium-transporting ATPase subunit alpha-1 (ATP1A1, P05023); Voltage-dependent calcium channel subunit alpha-2/delta-2 (CACNA2D2, Q9NY47); Voltage-dependent T-type calcium channel subunit alpha-1G (CACNA1G, O43497); ATP-sensitive inward rectifier potassium channel 11 (KCNJ11, Q14654); Voltage-dependent T-type calcium channel subunit alpha-1H (CACNA1H, O95180); Voltage-dependent L-type calcium channel subunit beta-1 (CACNB1, Q02641); Beta-1 adrenergic receptor (ADRB1, P08588); cAMP-dependent protein kinase type I-alpha regulatory subunit (PRKAR1A, P10644); Potassium voltage-gated channel subfamily E member 1 (KCNE1, P15382); Kv channel-interacting protein 2 (KCNIP2, Q9NS61); Potassium voltage-gated channel subfamily E member 2 (KCNE2, Q9Y6J6); G protein-activated inward rectifier potassium channel 1 (KCNJ3, P48549); G protein-activated inward rectifier potassium channel 4 (KCNJ5, P48544); Inward rectifier potassium channel 4 (KCNJ4, P48050); Potassium voltage-gated channel subfamily D member 3 (KCND3, Q9UK17); Potassium channel subfamily K member 1 (KCNK1, O00180); Sodium/potassium-transporting ATPase subunit alpha-2 (ATP1A2, P50993); ATP-sensitive inward rectifier potassium channel 8 (KCNJ8, Q15842); Putative Dol-P-Glc:Glc(2)Man(9)GlcNAc(2)-PP-Dol alpha-1,2-glucosyltransferase (ALG10B, Q5I7T1); Tropomyosin beta chain (TPM2, P07951); Tropomyosin alpha-1 chain (TPM1, P09493)

Metabolites
Adenosine diphosphate; Adenosine triphosphate; Calcium; Phosphate; Potassium; Sodium; Timolol; Water

References
PMID 11752352, PMID 16315032, PMID 10433496, PMID 10870519, PMID 12221524, PMID 8864321, PMID 2825170, PMID 10477438, PMID 15164054, PMID 2430951, PMID 7536695

Pathway: Timolol Action Pathway (SMP0000659, PW000636)